# DGAT2, diacylglycerol O-acyltransferase 2 (Homo sapiens)

Lipid-related gene in the LIPID MAPS Proteome Database (LMP005085). Gene ID 84649. UniProt Q96PD7.

Synonyms: ARAT; GS1999FULL
Map Location: 11q13.5
EC Number: 2.3.1.20
Summary: This gene encodes one of two enzymes which catalyzes the final reaction in the synthesis of triglycerides in which diacylglycerol is covalently bound to long chain fatty acyl-CoAs. The encoded protein catalyzes this reaction at low concentrations of magnesium chloride while the other enzyme has high activity at high concentrations of magnesium chloride. Multiple transcript variants encoding different isoforms have been found for this gene. [provided by RefSeq, Dec 2011]
Catalytic Activity: Acyl-CoA + 1,2-diacylglycerol = CoA + triacylglycerol.
Catalytic Activity: Acyl-CoA + retinol = CoA + retinyl ester.
Enzyme Regulation: Inhibited by niacin.
Function: Essential acyltransferase that catalyzes the terminal and only committed step in triacylglycerol synthesis by using diacylglycerol and fatty acyl CoA as substrates. Required for synthesis and storage of intracellular triglycerides. Probably plays a central role in cytosolic lipid accumulation. In liver, is primarily responsible for incorporating endogenously synthesized fatty acids into triglycerides (By similarity). Functions also as an acyl-CoA retinol acyltransferase (ARAT).
Pathway: Glycerolipid metabolism; triacylglycerol biosynthesis.
Similarity: Belongs to the diacylglycerol acyltransferase family.
Subcellular Location: Endoplasmic reticulum membrane ; Multi-pass membrane protein {ECO
Subunit: Forms multimeric complexes consisting of several DGAT2 subunits.
Tissue Specificity: Predominantly expressed in liver and white adipose tissue. Expressed at lower level in mammary gland, testis and peripheral blood leukocytes. Expressed in sebaceous glands of normal skin but decreased psoriatic skin.
KEGG pathways: Fat digestion and absorption; Glycerolipid metabolism
Reactome pathways: Acyl chain remodeling of DAG and TAG
GO function: 2-acylglycerol O-acyltransferase activity (IEA); diacylglycerol O-acyltransferase activity (IDA); protein homodimerization activity (ISS); retinol O-fatty-acyltransferase activity (IEA)
GO process: acylglycerol acyl-chain remodeling (TAS); cellular lipid metabolic process (TAS); cellular response to oleic acid (ISS); cellular triglyceride homeostasis (ISS); cholesterol homeostasis (ISS); diacylglycerol metabolic process (IDA); fat pad development (ISS); fatty acid homeostasis (ISS); glycerol metabolic process (IEA); glycerophospholipid biosynthetic process (TAS); lipid storage (ISS); long-chain fatty-acyl-CoA metabolic process (IDA); low-density lipoprotein particle clearance (ISS); phospholipid metabolic process (TAS); regulation of plasma lipoprotein particle levels (ISS); small molecule metabolic process (TAS); triglyceride biosynthetic process (IDA)
GO component: endoplasmic reticulum (IDA); endoplasmic reticulum membrane (TAS); integral component of endoplasmic reticulum membrane (ISS); integral component of membrane (IDA); lipid particle (IEA); mitochondrion (IEA); perinuclear region of cytoplasm (ISS)
Domains: Diacylglycerol acyltransferase